Pathway figure: Automatic Morphological Subtyping Reveals New Roles of Caspases in Mitochondrial Dynamics
Paper: Automatic Morphological Subtyping Reveals New Roles of Caspases in Mitochondrial Dynamics. Jyh-Ying Peng, et al. PLoS Comput Biol. 2011 Oct;7(10):e1002212. PMC3188504, Figure 8
Candidate Homo sapiens genes, from OCR of the figure and alias matching: CASP10, CASP12, CASP5, OPA1, CASP7, BCL2, CASP9, CASP8, CASP6, CASP4, CASP1, CASP2, CASP14, CASP3

Caption: (A) Reduction of mitochondrial membrane potential by squamocin increases cytosolic calcium to activate protease to degrade OPA1, which is a regulatory protein for side-to-side inter-mitochondria fusion . Hence branched tubules are not recovered by Caspase inhibitors (see ). (B) Our previous data show that squamocin induces nuclear apoptosis, i.e. chromatin condensation, can be rescued by Caspase 8 inhibitor. Squamocin may activate Caspase 8 to further inhibit OPA1 or activate Caspase 9 to induce fission and inhibit biogenesis. (C) Squamocin also causes oxidative stress to recruit Bax to mitochondria, which results in cytochrome c release. Previous investigations , proved that cytochrome c release can activate Caspase 9. Therefore, squamocin may also activate Caspase 9 via oxidative stress. (D) In this study, it is observed that percentages of small globules and tubules are negatively correlated (see ), providing further evidence that tubular mitochondria fragments into small globules. (E) Squamocin reduces expression of , which is an essential protein for mitochondria biogenesis , via Caspases 8 and 9, causing reduction of total mitochondria area of individual cells (see ). (F) Caspase 8 cleaves Bid, and cleaved Bid recruits Bax to mitochondria. Bax proteins form pores on mitochondrial outer membrane, and release cytochrome c and subsequently activate Caspase 9 .
